Heterogeneity of p53 dependent genomic responses following ethanol exposure in a developmental mouse model of fetal alcohol spectrum disorder
Heterogeneity of p53 dependent genomic responses following ethanol exposure in a developmental mouse model of fetal alcohol spectrum disorder. Maria Camargo Moreno, et al. PLoS One. 2017;12(7):e0180873. PMC5516996, Fig 3

Ethanol induced changes in all n = 117 transcripts in the KEGG p53 Signaling pathway are shown. Colors denote direction of change (red = increased, green = decreased, white = no change).

Candidate Homo sapiens genes, from OCR of the figure and alias matching: CDK2, ATM, ATR, FAS, BID, PERP, TSC2, COP1, MDM2, SIAH1, MYC
